iIS312: *Pyruvate metabolism
Organism: Trypanosoma cruzi Dm28c
2 reactions and 1 gene.

- Acetate + ATP C10H12N5O13P3 + CoA => Acetyl-CoA + AMP + Diphosphate in the mitochondria. Acetyl CoA synthetase (EC 6.2.1.1), encoded by TCDM_08350.
- ATP C10H12N5O13P3 + CoA + Propionate (n-C3:0) => AMP + Propanoyl-CoA + Diphosphate in the mitochondria. Acetate-CoA ligase (AMP-forming) (EC 6.2.1.17), encoded by TCDM_08350.